CACNB1-CANCA2D1-CACNA1G-CACNA1S complex
Organism: Oryctolagus cuniculus
Source: CORUM 5.0

Subunits:
- CACNA1G
- CACNA1S
- CACNA2D1
- CACNB1